Selenocysteinyl-tRNA(Sec) biosynthesis in Bacillus cereus (strain AH820)

Class: Aminoacyl-tRNA biosynthesis

Sub-pathway: L-seryl-tRNA(Sec) from L-serine and tRNA(Sec)
Step 1 of 1: Serine--tRNA ligase, gene serS (BCAH820_0016), UniProt B7JJC8, EC 6.1.1.11
  tRNA(Ser) + L-serine + ATP = L-seryl-tRNA(Ser) + AMP + diphosphate + H(+) [RHEA:12292]
  tRNA(Sec) + L-serine + ATP = L-seryl-tRNA(Sec) + AMP + diphosphate + H(+) [RHEA:42580]
  Location: Cytoplasm
  Evidence for the pathway: by sequence model
